Relations of Homo sapiens PLG in Comparative Toxicogenomics Database, through Pathway Commons
Pathway Commons computed the links between genes from records about chemicals. Many just mean that two genes share a chemical or a treatment in the cited papers.

PLG has its state changed by ATOX1 [PMID 23896426, 32278528]; ATP7A [PMID 11350187, 14985339, 15467011, 15923132, 21336677, 23345593 and 5 more]; ATP7B [PMID 16549536, 23896426, 24368744, 24522273, 32278528]; CA1 [PMID 23720494, 23896426]; CLDN3 [PMID 23053666, 23896426]; CLDN4 [PMID 23053666, 23896426]; EGF [PMID 1502195, 23896426]; GSTT1 [PMID 15935803, 30213540]; HSPA1B [PMID 16513158, 23896426]; IFNA1 [PMID 16005709, 23896426]; IFNA13 [PMID 16005709, 23896426]; IFNG [PMID 19306086, 23896426]; IL1A [PMID 1502195, 9278552, 23896426]; IL1B [PMID 1502195, 23896426]; IL6 [PMID 16513158, 20471814, 21333594, 23896426]; LEP [PMID 10965932, 23896426]; MCOLN1 [PMID 20864526, 23896426]; MIR182 [PMID 22045813, 23896426]; MIR183 [PMID 22045813, 23896426]; MIR96 [PMID 22045813, 23896426]; MTHFR [PMID 23896426, 24583748]; NBDY [PMID 23720494, 23896426]; NGB [PMID 19154338, 23896426]; PLAU [PMID 1829461, 2521625, 2935528, 3813534, 4263615, 6891264 and 4 more]; PPCDC [PMID 23720494, 23896426].
PLG has its state changed by PSEN1 [PMID 21239495, 23896426]; SCO1 [PMID 21563821, 23896426]; SCO2 [PMID 21563821, 23345593, 23896426]; SELENBP1 [PMID 23720494, 23896426]; SLC11A2 [PMID 19306086, 23896426]; SLC30A1 [PMID 18615482, 23896426]; SLC30A2 [PMID 17065149, 17126599, 17349999, 19494234, 19496757, 23896426]; SLC30A3 [PMID 17349999, 23896426]; SLC30A5 [PMID 17234632, 23896426]; SLC30A8 [PMID 16984975, 23896426]; SLC31A1 [PMID 23896426, 25594011, 32278528]; SLC31A2 [PMID 23896426, 24522273]; SLC39A1 [PMID 11301334, 12888280, 14525987, 15322118, 17126599, 23896426 and 1 more]; SLC39A4 [PMID 12801924, 14709598, 15322118, 17126599, 17202136, 23896426]; SLC39A6 [PMID 12839489, 17126599, 18272141, 23896426]; SLC39A8 [PMID 18390834, 23896426]; SLC8A1 [PMID 10329968, 23896426]; SMIM1 [PMID 23720494, 23896426]; TNF [PMID 7532385, 16513158, 19306086, 23896426]; TRPM7 [PMID 23896426, 30770447]; TRPV5 [PMID 23896426, 23968883]; TRPV6 [PMID 21146870, 23896426].
PLG is affected by (R,R,R)-alpha-tocopherol [PMID 11419606]; 17alpha-ethynylestradiol [PMID 11720199, 12618251, 14561536, 15157790, 17374706]; 17beta-estradiol [PMID 20106945, 20838740, 36828454]; 2,3,7,8-tetrachlorodibenzodioxine [PMID 20106945]; 3,3',4,4',5-pentachlorobiphenyl [PMID 21703328]; Arsenic [PMID 11419606]; Arsenic Trioxide [PMID 19781379]; Copper; L-ascorbic acid [PMID 11419606]; Lasiocarpine [PMID 32234424]; N-Nitrosopyrrolidine [PMID 32234424]; O-methyleugenol [PMID 32234424]; Zinc deficiency; aflatoxin B1 [PMID 19770486, 20106945, 27153756]; amiloride [PMID 14644129]; aspartame [PMID 31655124]; belinostat [PMID 27188386]; benzene [PMID 30213540]; benzo[a]pyrene [PMID 19770486, 20106945, 22300585, 27901495, 32234424]; benzo[e]pyrene [PMID 30157460]; bis(2-ethylhexyl) phthalate [PMID 31163220]; clofibrate [PMID 131008]; copper(II) sulfate [PMID 19549813]; cyclosporin A [PMID 20106945]; cytarabine [PMID 12165291].
PLG is affected by entinostat [PMID 27188386]; gestodene [PMID 11720199, 12618251]; levonorgestrel [PMID 12618251, 15157790]; medroxyprogesterone acetate [PMID 1828463]; methapyrilene [PMID 30157460]; nickel atom; norethisterone [PMID 14561536]; norgestimate [PMID 12618251]; paracetamol [PMID 21420995, 29067470]; perfluorononanoic acid [PMID 21984479, 32588087]; perfluorooctanoic acid [PMID 25868421]; permethrin [PMID 37047231]; roxarsone [PMID 18414637]; selenomethionine [PMID 17222674]; sodium arsenite [PMID 29301061, 29361514, 37682722]; tamoxifen [PMID 8200368]; triclosan [PMID 19874453]; urethane [PMID 28818685]; valproic acid [PMID 15901671, 29154799]; vorinostat [PMID 27188386]; zearalenone [PMID 36828454].